MNXR113939: (S)-malyl-CoA hydrolase

Reaction: (S)-malate (MNXM1107192) + H(+) (MNXM1) + CoA (MNXM727276) = (S)-malyl-CoA (MNXM730062) + H2O (WATER)
Mass and charge balanced.
Compounds:
- (S)-malate (MNXM1107192; chebi:15589), C4H4O5, charge -2, SMILES O=C([O-])C[C@H](O)C(=O)[O-]
- H(+) (MNXM1; mnx:PROTON), H, charge 1, SMILES [H+]
- CoA (MNXM727276; chebi:57287), C21H32N7O16P3S, charge -4, SMILES CC(C)(COP(=O)([O-])OP(=O)([O-])OC[C@H]1O[C@@H](N2C=NC3=C2N=CN=C3N)[C@H](O)[C@@H]1OP(=O)([O-])[O-])[C@@H](O)C(=O)NCCC(=O)NCCS
- (S)-malyl-CoA (MNXM730062; chebi:57317), C25H35N7O20P3S, charge -5, SMILES CC(C)(COP(=O)([O-])OP(=O)([O-])OC[C@H]1O[C@@H](N2C=NC3=C2N=CN=C3N)[C@H](O)[C@@H]1OP(=O)([O-])[O-])[C@@H](O)C(=O)NCCC(=O)NCCSC(=O)C[C@H](O)C(=O)[O-]
- H2O (WATER; mnx:WATER), H2O, charge 0, SMILES [H]O[H]
EC numbers: 3.1.2.30 ((3S)-malyl-CoA thioesterase)

The same reaction in each source database:
- KEGG R10612 ((S)-malyl-CoA hydrolase): L-Malyl-CoA + H2O <=> (S)-Malate + CoA
- MetaCyc RXN-14937: (S)-malyl-CoA + H2O => (S)-malate + coenzyme A + H+
- Rhea 38291: (S)-malyl-CoA + H2O = (S)-malate + CoA + H(+)
- SABIO-RK 15625: H2O + L-Malyl-CoA = Coenzyme A + L-Malate
- SABIO-RK 15660: H2O + L-Malyl-CoA = Coenzyme A + Malate
- ModelSEED rxn40362 ((S)-malyl-CoA hydrolase): H2O + Malyl-CoA = CoA + H+ + L-Malate
